SRCAP: innate immunity interactions
Curated in InnateDB. Organism: Homo sapiens.

SRCAP physically interacts with DMAP1 (physical interaction). tandem affinity purification, epithelial cell, cervical cancer cell line, PMID 14966270